Pathway figure: Key Steps of Reverse Cholesterol Transport
Paper: HDL and Reverse Cholesterol Transport: Basic Mechanisms and their Roles in Vascular Health and Disease. Mireille Ouimet, et al. Circ Res. ;124(10):1505-1518. PMC6813799, F1
Text mining of the figure suggests these Homo sapiens genes: LDLR, LCAT, HDL3, ABCB11, PLTP, ABCG1

Caption: Reverse Cholesterol Transport (RCT) begins with the removal of cholesterol from arterial foam cells that are of vascular smooth muscle cell (V-mac) or macrophage origin (left panel). This is the rate-limiting step of the RCT pathway, and requires the efflux of free cholesterol to cholesterol acceptors such as nascent or mature HDL along with macrophage egress from the plaques. While RCT from macrophage foam cells requires the cholesterol pumps ABCA1 and ABCG1, mechanisms regulating RCT from intimal vascular smooth muscle cells that have transdifferentiated to macrophage-like foam cells (V-mac) are not well understood, though cholesterol efflux from V-macs appears defective relative to macrophage foam cells. Intimal-derived HDL cholesterol can reach the liver 1. directly through binding the hepatic HDL receptor SR-B1 that selectively removes CE from HDL2 and HDL3 or 2. indirectly via apoB-containing lipoproteins (VLDL or LDL [V/LDL])-- to which cholesterol is transferred by the action of cholesterol ester transfer protein (CETP)– that are cleared by hepatic LDLR (middle panel). Phospholipid Transfer Protein (PLTP) also plays an important role in regulating HDL metabolism through HDL remodeling. Finally, the last step of the RCT pathway is cholesterol excretion into the feces (right panel). This can occur through biliary cholesterol excretion or trans-intestinal cholesterol efflux (TICE) that mediate approximately 25% and 33% of total fecal neutral sterol loss, respectively.
